Relations of Homo sapiens IL4I1 in HumanCyc, through Pathway Commons
These relations were computed from reaction records, so a cited paper may support only one of the underlying steps.

IL4I1 catalyses a step that follows the step catalysed by ADPRH; ASL [PMID 6784763]; KYAT1 [PMID 7883047]; OAT [PMID 6819292]; SLC3A2; SLC7A5; SLC7A6; SLC7A8.
IL4I1 catalyses a step that precedes the step catalysed by CAT [PMID 10666617, 12872997]; CPS1 [PMID 6249820, 7248316]; EPX; GLUL [PMID 8551033, 9359847]; GMPR; GMPR2; GNPDA1; GNPDA2; GPX1 [PMID 5549561, 8204670]; GPX2 [PMID 8428933]; GPX3 [PMID 3619451, 3668526, 3693360, 9639555, 17356132, 18936159 and 1 more]; GPX5 [PMID 3619451, 3693360, 9639555, 17356132, 18936159, 19219623]; GPX6 [PMID 3619451, 3693360, 9639555, 17356132, 18936159, 19219623]; GPX7 [PMID 22157330]; GPX8; HPD [PMID 17613, 873932]; KYAT1 [PMID 7883047]; LPO [PMID 265188, 348097, 352945, 396883, 3349029, 8120219 and 18 more]; OAT [PMID 6819292]; PRDX1; PRDX2; PXDN [PMID 15951440, 17356132, 19729652, 22842973, 22976969, 24344311 and 1 more]; PXDNL; TPO [PMID 67547, 1722671, 17356132].
IL4I1 controls consumption of L-argininium(1+); L-phenylalanine zwitterion [PMID 17356132]; L-tryptophan zwitterion; proteinogenic amino acid.
IL4I1 controls production of 2-imino-3-(indol-3-yl)propanoate; 2-oxo monocarboxylic acid; 5-guanidino-2-oxopentanoic acid zwitterion; ammonia [PMID 17356132]; ammonium; hydrogen peroxide [PMID 17356132]; keto-phenylpyruvate [PMID 17356132].